MNXR133305: L-threonine 3-dehydrogenase

Reaction: NADH (MNXM10) + L-2-Amino-3-oxobutyramide (MNXM168062) = L-threonine amide (MNXM731398) + NAD(+) (MNXM8)
Not balanced or not checked.
EC numbers: 1.1.1.103 (L-threonine 3-dehydrogenase)

The same reaction in each source database:
- SABIO-RK 7233: NAD+ + L-Threonine amide = NADH + H+ + L-2-Amino-3-oxobutyramide
